MNXR203522: reaction in the MetaNetX namespace

Reaction: UDP + phaeomoniecin D + H(+) = UDP-alpha-D-galactose + exophillate
Mass and charge balanced.

The same reaction in each source database:
- Rhea 82203: exophillate + UDP-alpha-D-galactose = phaeomoniecin D + UDP + H(+)
